syndecan
Organism: Homo sapiens
Source: Surfaceome, functional category of intercellular communication
Parent category: receptor

Members (2):
1. SDC1, SDC2